# Serine/threonine-protein phosphatase PP1-1 (SIT4, UniProt P20604)

Organism: Saccharomyces cerevisiae S288C
EC: 3.1.3.16

## Reactions catalysed
URE2–GLN3 => Nitrogen regulatory protein GLN3 + Transcriptional regulator URE2 + Phosphate
Phosphorylated TIP41 => Type 2A phosphatase activator TIP41 + Phosphate

## Reactions it takes part in
TAP42 and phosphatase SIT4  => Type 2A phosphatase-associated protein 42 + Serine/threonine-protein phosphatase PP1-1

## Regulation
Type 2A phosphatase-associated protein 42 inhibits (-) Serine/threonine-protein phosphatase PP1-1
Serine/threonine-protein phosphatase PP1-1 activates (+) Serine/threonine-protein phosphatase PP1-1

## Function
Involved in the dephosphorylation of the large subunit of RNA polymerase II. Is required in late G1 for normal G1 cyclin expression, bud initiation and expression of certain genes that are periodically expressed during late G1. Associates with the SAP proteins in a cell cycle-dependent manner.